Pathway figure: SP600125 has a remarkable anticancer potential against undifferentiated thyroid cancer through selective action on ROCK and p53 pathways
Paper: SP600125 has a remarkable anticancer potential against undifferentiated thyroid cancer through selective action on ROCK and p53 pathways. Elisa Stellaria Grassi, et al. Oncotarget. 2015 Nov 3;6(34):36383-36399. PMC4742184, F9
Candidate Homo sapiens genes, from OCR of the figure and alias matching: ROCK1, TUBB2A, TUBA8, TUBA4A, TUBA1C, ROCK2, TUBB6, TUBA3E, TUBB2B, TUBD1, TUBB4B, TUBA1A, TUBA3C, TUBB4A, TUBG1, TP53, TUBB, TUBG2, TUBB1, TUBE1, TUBB3, TUBA1B, TUBA3D, HDAC6, TUBAL3

Caption: The scheme shows SP effects on sensitive cancer cells and supposed mechanisms of action as derived from the integration between experimental data and literature background. The alteration of ROCK/HDAC6 pathways leads to tubulin abnormalities and this could be responsible of mitotic catastrophe in the major part of treated cells (∼80 %). Longer incubation with SP leads to induction of premature senescence through p53/p21 pathway activation in a significant amount of surviving cells (∼15 %).
